Reaction: 4-Fluorocatechol (MNXM4363) + O2 (MNXM735438) = 3-Fluoro-cis,cis-muconate (MNXM6796)
Mass and charge balanced.
Compounds:
- 4-Fluorocatechol (MNXM4363; chebi:80515), C6H5FO2, charge 0, SMILES OC1=C(O)C=C(F)C=C1
- O2 (MNXM735438; chebi:15379), O2, charge 0, SMILES O=O
- 3-Fluoro-cis,cis-muconate (MNXM6796; chebi:80516), C6H5FO4, charge 0, SMILES O=C(O)/C=C\C(F)=C/C(=O)O

The same reaction in each source database:
- KEGG: 4-Fluorocatechol + Oxygen <=> 3-Fluoro-cis,cis-muconate
- ModelSEED: O2 + 4-Fluorocatechol = 2 H+ + 3-Fluoro-cis,cis-muconate

Names: 4-fluorocatechol:oxygen 1,2-oxidoreductase; R08115; catechol 1,2-dioxygenase
EC numbers: 1.13.11.1 (catechol 1,2-dioxygenase)
Source identifiers: KEGG R08115, ModelSEED rxn07903
MetaNetX MNXR111694
